Asns (MGI:MGI:1350929)
Organism: Mus musculus
Type: Gene Ontology causal activity model

Annotated activities:
- Asns has asparagine synthase (glutamine-hydrolyzing) activity [sequence orthology: GO_REF:0000008]
- Asns acts causally upstream of or within L-asparagine biosynthetic process [sequence orthology: GO_REF:0000008]